Hyaluronan synthase 2 (gene HAS2, UniProt O97711, BMDBP00846)

Organism: Bos taurus
Type: enzyme
EC: 2.4.1.212
General function: Cell wall/membrane/envelope biogenesis
Specific function: Plays a role in hyaluronan/hyaluronic acid (HA) synthesis

Pathways:
Glycan biosynthesis; Hyaluronan biosynthesis

Associated metabolites:
Magnesium; Uridine diphosphate glucuronic acid; UDP-D-Xylose; Hyaluronan